Organism: Homo sapiens
Source: HumanCyc 17.1

Steps:
1. UDP-N-acetyl-α-D-glucosamine => UDP-N-acetyl-α-D-galactosamine (EC 5.1.3.7)
   enzyme: UDP-N-acetylglucosamine 4-epimerase, encoded by GALE; cofactors: NAD+; evidence: experimental, PMID 15175331. Note: Human UDP-galactose 4-epimerase is a bifunctional enzyme that interconverts UDP-glucose and UDP-galactose as well as UDP-N-acetylglucosamine (UDP-GlcNAc) and UDP-N-acetylgalactosamine (UDP-GalNAc) [PMID 15175331]. The recombinant human enzyme has been expressed in the yeast Saccharomyces cerevisiae and Pichia pastoris expression systems. Its epimerization activity on UDP-galactose and UDP-GalNAc substrates was demonstrated in both crude and purified preparations of enzyme [PMID 15175331]. The Sus scrofa (pig) enzyme has been purified directly from submaxillary gland and was also shown to catalyze the interconversion of both UDP-glucose and UDP-galactose, and UDP-GlcNAc and UDP-GalNAc [PMID 6885800]. The UDP-hexose 4-epimerases are members of the SDR (short-chain dehydrogenase reductase) superfamily. They have been classified into three groups depending upon substrate specificity: group 1 prefer non-acetylated UDP-sugar substrates (such as Escherichia coli K-12 UDP-glucose 4-epimerase encoded by gene galE); group 2 can epimerize both acetylated and non-acetylated substrates (such as the Homo sapiens enzyme encoded by gene GALE, described here and the enzyme from Escherichia coli O86:B7 [PMID 17105195]); and group 3 prefer acetylated substrates (such as Pseudomonas aeruginosa serotype O6 UDP-N-acetyl-α-D-glucosaminouronate C4-epimerase encoded by gene wbpP) (in [PMID 15752069] and in [PMID 15509570]). The non-acetylated substrate activity, UDP-glucose-4-epimerase EC 5.1.3.2, is found in the Leloir pathway of galactose metabolism (see pathway galactose degradation I (Leloir pathway)). Mutations in the human GALE gene resulting in impairment of UDP-galactose 4-epimerase activity result in the autosomal recessive disorder epimerase-deficiency galactosemia. The generalized form of this disease has clinically severe symptoms [PMID 9973283]. The bifunctional nature of this enzyme that participates in the Leloir pathway (via UDP-glucose and UDP-galactose) and in protein glycosylation (via UDP-N-acetylglucosamine and UDP-N-acetylgalactosamine) suggests an important regulatory role. The crystal structure of recombinant human UDP-galactose 4-epimerase has been determined [PMID 10801319]. The enzyme contains one molecule of bound NAD+ per monomer which is anchored in a binding pocket by 11 hydrogen bonds [PMID 10801319]. Its subunit structure has not been reported. However, the porcine enzyme is a homodimer [PMID 6885800].

Genes (1): GALE

Pathway name: UDP-N-acetyl-D-galactosamine biosynthesis I

Identifier: PWY-5512
Synonyms: UDP-N-acetyl-D-galactosamine biosynthesis I
Pathway class: UDP-N-acetyl-D-galactosamine Biosynthesis
Evidence: computational, experimental
References: PMID 15509570, 15752069, 16650853, 11308013

Summary:
In both eukaryotes and prokaryotes, sugar and amino sugar residues are converted to sugar nucleotides prior to their incorporation into structural polysaccharides via UDP-sugar transferases. UDP-N-acetyl-D-galactosamine (UDP-GalNAc) is the amino sugar nucleotide donor of N-acetyl-D-galactosamine (GalNAc) residues for the biosynthesis of cell surface structures. In some bacteria, some fungi (but not yeast), and metazoa, UDP-N-acetyl-D-glucosamine (UDP-GlcNAc) can be converted to UDP-N-acetyl-D-galactosamine by UDP-N-acetyl-D-glucosamine 4-epimerase. N-Acetyl-D-galactosamine is a component of several different kinds of cell surface structures and glycosylated proteins, as described below. Reviewed in [PMID 16408321]. In Bacillus subtilis the gne gene product was shown to have UDP-GlcNAc 4-epimerase activity, catalyzing the formation of UDP-GalNAc, a substrate for the formation of the cell wall anionic polymer (strain 168 minor teichoic acid) [PMID 14597172]. In Streptococcus thermophilus GalNAc is found in the exopolydaccharide as a result of UDP-N-acetylglucosamine 4-epimerase activity [PMID 11525994]. In Yersinia enterocolitica serotype O:8 and Escherichia coli serotype O86:B7, one of the sugars of the lipopolysaccharide O-antigen is GalNAc, produced by UDP-N-acetylgalactosamine 4-epimerase, the product of gene gne [PMID 12107146, 17105195]. In Pseudomonas aeruginosa serotype O:6 and Plesiomonas shigelloides serotype O17, the UDP-N-acetylglucosamine 4-epimerase product of genes wbpP and wbgU respectively, is involved in lipopolysaccharide O-antigen biosynthesis [PMID 15752069, 12484781]. In Campylobacter jejuni GalNAc residues are present in the three major cell surface carbohydrates of this organism. Their biosynthesis involves the UDP-GalNAc 4-epimerase product of gene gne which also has UDP-GlcNAc activity [PMID 15509570]. In eukaryotes, nucleotide sugars are biosynthesized in the cytosol and translocated into the Golgi apparatus by nucleotide sugar transporters. In the lumen of the Golgi, nucleotide sugars are sugar donors for protein glycosylation (in [PMID 17060606]). In glycoproteins of animals and higher plants, mucin-type O-glycosylation is a widespread post-translational modification. The carbohydrate chains are initiated by O-linked GalNAc (via serine and threonine residues) and are structurally more complex than N-linked carbohydrate chains (in [PMID 11308013]). The carbohydrate chains of mucin-type O-glycans are involved in cell differentiation and transformation (in [PMID 16650853]).
